Warfarin Metabolism (SMP0125601)

Organism: Homo sapiens
Category: Metabolite Pathway / Metabolic

Proteins
Canalicular multispecific organic anion transporter 2 (ABCC3, O15438); Solute carrier family 22 member 7 (SLC22A7, Q9Y694); Cytochrome P450 2C9 (CYP2C9, P11712); Cytochrome P450 2C19 (CYP2C19, P33261); UDP-glucuronosyltransferase 2B11 (UGT2B11, O75310); Cytochrome P450 1A2 (CYP1A2, P05177); Sulfotransferase 1A1 (SULT1A1, P50225)

Compounds and other labels in the diagram
Adenosine 3',5'-diphosphate; Alcohol; Flavin Mononucleotide; FMNH2; Glucuronide; Hydrogen Ion; NAD; NADH; Omeprazole; Oxygen; Phosphoadenosine phosphosulfate; R-4'-Hydroxywarfarin; R-6-Hydroxywarfarin; R-7-Hydroxywarfarin; R-8-Hydroxywarfarin; S-4'-Hydroxywarfarin; S-6-Hydroxywarfarin; Sulfate; Uridine 5'-diphosphate; Uridine diphosphate glucuronic acid; Warfarin; Water

References
PMID 15901346, PMID 14702039, PMID 14574404, PMID 2827463, PMID 3697070, PMID 11950794, PMID 9732415, PMID 10022751, PMID 9675083